Relations of Homo sapiens CD1C in Comparative Toxicogenomics Database, through Pathway Commons
Pathway Commons computed the links between genes from records about chemicals. Many just mean that two genes share a chemical or a treatment in the cited papers.

CD1C has its expression controlled by IFNA1 [PMID 20370541]; IFNA13 [PMID 20370541].
CD1C is affected by CGP 52608 [PMID 28238834]; S-(1,2-dichlorovinyl)-L-cysteine [PMID 35811015]; Vitamin E [PMID 19244175]; amphotericin B [PMID 28534445]; benzo[a]pyrene [PMID 27901495]; gadodiamide [PMID 20959327]; hydralazine [PMID 17183730]; lipopolysaccharide [PMID 35811015]; nickel atom [PMID 25583101]; nickel sulfate [PMID 16780908]; ozone [PMID 26035830]; valproic acid [PMID 17183730]; zidovudine [PMID 20370541].
CD1C is in a complex with RORA.